MNXR184980: lycopene beta-cyclase

Reaction: (3E)-3,4-didehydrorhodopin = 1'-hydroxytorulene
Mass and charge balanced.
Compounds:
- (3E)-3,4-didehydrorhodopin (MNXM3123; chebi:62481), C40H56O, charge 0, SMILES CC(C)=CCC/C(C)=C/C=C/C(C)=C/C=C/C(C)=C/C=C/C=C(C)/C=C/C=C(C)/C=C/C=C(C)/C=C/CC(C)(C)O
- 1'-hydroxytorulene (MNXM5398; chebi:80134), C40H56O, charge 0, SMILES CC1=C(/C=C/C(C)=C/C=C/C(C)=C/C=C/C=C(C)/C=C/C=C(C)/C=C/C=C(C)/C=C/CC(C)(C)O)C(C)(C)CCC1
EC numbers: 5.5.1.19 (lycopene beta-cyclase)

The same reaction in each source database:
- MetaCyc RXN-19178: 3,4-didehydrorhodopin => myxocoxanthin
- ModelSEED rxn43122: 3,4-Dehydrorhodopin = Myxocoxanthin
